MNXR95947: L arginine phosphate transport inout via proton symport

Reaction: PMF (MNXM01) [side 1] + N(omega)-phospho-L-arginine (MNXM3663) [side 1] = PMF (MNXM01) [side 2] + N(omega)-phospho-L-arginine (MNXM3663) [side 2]
Mass and charge balanced. Transport between compartments.
Compounds:
- PMF (MNXM01; mnx:PMF), H, charge 1, SMILES [H+]
- N(omega)-phospho-L-arginine (MNXM3663; chebi:58477), C6H14N4O5P, charge -1, SMILES [NH2+]=C(NCCC[C@H]([NH3+])C(=O)[O-])NP(=O)([O-])[O-]

The same reaction in each source database:
- BiGG ARGPt6 (L arginine phosphate transport inout via proton symport): H+ [cytosol] + L Arginine phosphate C6H14N4O5P [cytosol] = H+ [extracellular] + L Arginine phosphate C6H14N4O5P [extracellular]
- ModelSEED rxn05502 (L-arginine phosphate transport in/out via proton symport; ARGPt6): H+ [outside] + Phosphoarginine [outside] = H+ [inside] + Phosphoarginine [inside]
